Hernjak2005_Calcium_Signaling (BioModels BIOMD0000000162)

Organism: Chordata
Publication: PMID 16169982
Annotated as: KEGG hsa04730, GO:0006816, GO:0060025

The model reproduces the time profiles of Calcium in the spine and dendrites as depicted in Fig 8 and Fig 9 of the paper for CF activation.
The model was reproduced using MathSBML.
Please note that the units of volume species is molecules/micrometer cubed as against the units of microMolar given in the paper. To convert the units to microMolar multiply the species concentration by the conversion factor 1/602.

Compartments: Extracellular (size 1) GO:0005576; Cytosol (size 14169.5) GO:0005829; ER (size 2500) GO:0005783; PM (size 16669.5) GO:0005886; ERM (size 50000) GO:0005789

Species
- ERDensity_ERM [ERM]: initial 1; fixed
- PA_D_Cytosol [Cytosol]: initial 1928.19; UniProt P20472 PVALB
- PABCa_D_Cytosol [Cytosol]: initial 9827.54; UniProt P20472 PVALB; KEGG C00076; CHEBI:29108
- Ca_D_ER [ER]: initial 240800; fixed; CHEBI:29108; KEGG C00076
- h_D_ERM [ERM]: initial 0.8
- PABMg_D_Cytosol [Cytosol]: initial 36404.3; UniProt P20472 PVALB; KEGG C00305; CHEBI:25107
- ERDensity_D_ERM [ERM]: initial 1; fixed
- CG_D_Cytosol [Cytosol]: initial 84566.4
- D28kB_D_Cytosol [Cytosol]: initial 2510.05; UniProt P05937 CALB1
- PA_Cytosol [Cytosol]: initial 1928.19; UniProt P20472 PVALB
- CG_Cytosol [Cytosol]: initial 84566.4
- PABCa_Cytosol [Cytosol]: initial 9827.54; UniProt P20472 PVALB; KEGG C00076; CHEBI:29108
- Mg_Cytosol [Cytosol]: initial 355180; fixed; CHEBI:18420; KEGG C00305
- D28k_high_Cytosol [Cytosol]: initial 43952.6; UniProt P05937 CALB1
- D28k_high_D_Cytosol [Cytosol]: initial 43952.6; UniProt P05937 CALB1
- Ca_ER [ER]: initial 240800; fixed; CHEBI:29108; KEGG C00076
- D28kB_high_D_Cytosol [Cytosol]: initial 4207.35; UniProt P05937 CALB1
- CGB_D_Cytosol [Cytosol]: initial 11753.6
- Ca_D_Cytosol [Cytosol]: initial 27.09; CHEBI:29108; KEGG C00076
- CGB_Cytosol [Cytosol]: initial 11753.6
- D28k_Cytosol [Cytosol]: initial 45650; UniProt P05937 CALB1
- D28kB_high_Cytosol [Cytosol]: initial 4207.35; UniProt P05937 CALB1
- PABMg_Cytosol [Cytosol]: initial 36404.3; UniProt P20472 PVALB; KEGG C00305; CHEBI:25107
- IP3_Cytosol [Cytosol]: initial 96.32; CHEBI:16595; KEGG C01245
- Ca_Extracellular [Extracellular]: initial 602000; fixed; CHEBI:29108; KEGG C00076
- D28k_D_Cytosol [Cytosol]: initial 45650; UniProt P05937 CALB1
- IP3_D_Cytosol [Cytosol]: initial 96.32; CHEBI:16595; KEGG C01245
- Mg_D_Cytosol [Cytosol]: initial 355180; fixed; CHEBI:18420; KEGG C00305
- Ca_Cytosol [Cytosol]: initial 27.09; CHEBI:29108; KEGG C00076
- h_ERM [ERM]: initial 0.8
- Ca_D_Extracellular [Extracellular]: initial 602000; fixed; CHEBI:29108; KEGG C00076
- D28kB_Cytosol [Cytosol]: initial 2510.05; UniProt P05937 CALB1

Reactions
1. CD28k_highDbinding: Ca_D_Cytosol [Cytosol] + D28k_high_D_Cytosol [Cytosol] <=> D28kB_high_D_Cytosol [Cytosol]
   rate = (Kf * 0.00166113 * Ca_D_Cytosol * 0.00166113 * D28k_high_D_Cytosol + -Kr * 0.00166113 * D28kB_high_D_Cytosol) * Cytosol * 1 * 1 / KMOLE
   with Kf = 5.5 1000*dimensionless metre^3 mole^-1 second^-1, Kr = 2.6 second^-1
   GO:0005509
2. PA_Dbinding: PA_D_Cytosol [Cytosol] + Ca_D_Cytosol [Cytosol] <=> PABCa_D_Cytosol [Cytosol]
   rate = (Kf * 0.00166113 * PA_D_Cytosol * 0.00166113 * Ca_D_Cytosol + -Kr * 0.00166113 * PABCa_D_Cytosol) * Cytosol * 1 * 1 / KMOLE
   with Kf = 107 1000*dimensionless metre^3 mole^-1 second^-1, Kr = 0.95 second^-1
   GO:0005509
3. CG_deg: CG_D_Cytosol [Cytosol] => (nothing)
   modifier: CG_Cytosol [Cytosol]
   rate = (D * r_n^2 * (0.00166113 * CG_D_Cytosol + -0.00166113 * CG_Cytosol) * 1 / l_n * 1 / r_d^2 * 1 / l_star + D * (0.00166113 * CG_D_Cytosol + -CG_F) * 1 / l_star * 1 / lc) * Cytosol * 1 * 1 / KMOLE
   with D = 15 1e-12*dimensionless metre^2 second^-1, r_n = 0.1 10^-6 metre, l_n = 0.66 10^-6 metre, r_d = 1 10^-6 metre, l_star = 27.9812 10^-6 metre, CG_F = 140.476 0.001*dimensionless metre^-3 mole, lc = 5.6265 10^-6 metre
4. IP3deg: IP3_D_Cytosol [Cytosol] => (nothing)
   modifier: IP3_Cytosol [Cytosol]
   rate = (D * r_n^2 * (0.00166113 * IP3_D_Cytosol + -0.00166113 * IP3_Cytosol) * 1 / l_n * 1 / r_d^2 * 1 / l_star + D * (0.00166113 * IP3_D_Cytosol + -IP3_F) * 1 / l_star * 1 / lc) * Cytosol * 1 * 1 / KMOLE
   with D = 283 1e-12*dimensionless metre^2 second^-1, r_n = 0.1 10^-6 metre, l_n = 0.66 10^-6 metre, r_d = 1 10^-6 metre, l_star = 27.9812 10^-6 metre, IP3_F = 0.16 0.001*dimensionless metre^-3 mole, lc = 5.6265 10^-6 metre
5. D28kB_deg: D28kB_D_Cytosol [Cytosol] => (nothing)
   modifier: D28kB_Cytosol [Cytosol]
   rate = (D * r_n^2 * (0.00166113 * D28kB_D_Cytosol + -0.00166113 * D28kB_Cytosol) * 1 / l_n * 1 / r_D^2 * 1 / l_star + D * (0.00166113 * D28kB_D_Cytosol + -D28kB_F) * 1 / l_star * 1 / lc) * Cytosol * 1 * 1 / KMOLE
   with D = 28 1e-12*dimensionless metre^2 second^-1, r_n = 0.1 10^-6 metre, l_n = 0.66 10^-6 metre, r_D = 1 10^-6 metre, l_star = 27.9812 10^-6 metre, D28kB_F = 4.16951 0.001*dimensionless metre^-3 mole, lc = 5.6265 10^-6 metre
   GO:0030163
6. D28k_deg: D28k_D_Cytosol [Cytosol] => (nothing)
   modifier: D28k_Cytosol [Cytosol]
   rate = (D * r_n^2 * (0.00166113 * D28k_D_Cytosol + -0.00166113 * D28k_Cytosol) * 1 / l_n * 1 / r_D^2 * 1 / l_star + D * (0.00166113 * D28k_D_Cytosol + -D28k_F) * 1 / l_star * 1 / lc) * Cytosol * 1 * 1 / KMOLE
   with D = 28 1e-12*dimensionless metre^2 second^-1, r_n = 0.1 10^-6 metre, l_n = 0.66 10^-6 metre, r_D = 1 10^-6 metre, l_star = 27.9812 10^-6 metre, D28k_F = 75.8305 0.001*dimensionless metre^-3 mole, lc = 5.6265 10^-6 metre
   GO:0030163
7. PA_MgD: Mg_D_Cytosol [Cytosol] + PA_D_Cytosol [Cytosol] <=> PABMg_D_Cytosol [Cytosol]
   rate = (Kf * 0.00166113 * Mg_D_Cytosol * 0.00166113 * PA_D_Cytosol + -Kr * 0.00166113 * PABMg_D_Cytosol) * Cytosol * 1 * 1 / KMOLE
   with Kf = 0.8 1000*dimensionless metre^3 mole^-1 second^-1, Kr = 25 second^-1
   GO:0000287
8. PA_Ca: PA_Cytosol [Cytosol] + Ca_Cytosol [Cytosol] <=> PABCa_Cytosol [Cytosol]
   rate = (Kf * 0.00166113 * PA_Cytosol * 0.00166113 * Ca_Cytosol + -Kr * 0.00166113 * PABCa_Cytosol) * Cytosol * 1 * 1 / KMOLE
   with Kf = 107 1000*dimensionless metre^3 mole^-1 second^-1, Kr = 0.95 second^-1
   GO:0005509
9. PABMg_deg: PABMg_D_Cytosol [Cytosol] => (nothing)
   modifier: PABMg_Cytosol [Cytosol]
   rate = (D * r_n^2 * (0.00166113 * PABMg_D_Cytosol + -0.00166113 * PABMg_Cytosol) * 1 / l_n * 1 / r_d^2 * 1 / l_star + D * (0.00166113 * PABMg_D_Cytosol + -PABMg_F) * 1 / l_star * 1 / lc) * Cytosol * 1 * 1 / KMOLE
   with D = 43 1e-12*dimensionless metre^2 second^-1, r_n = 0.1 10^-6 metre, l_n = 0.66 10^-6 metre, r_d = 1 10^-6 metre, l_star = 27.9812 10^-6 metre, PABMg_F = 60.4722 0.001*dimensionless metre^-3 mole, lc = 5.6265 10^-6 metre
   GO:0030163
10. D28k_high_deg: D28k_high_D_Cytosol [Cytosol] => (nothing)
   modifier: D28k_high_Cytosol [Cytosol]
   rate = (D * r_n^2 * (0.00166113 * D28k_high_D_Cytosol + -0.00166113 * D28k_high_Cytosol) * 1 / l_n * 1 / r_D^2 * 1 / l_star + D * (0.00166113 * D28k_high_D_Cytosol + -D28k_high_F) * 1 / l_star * 1 / lc) * Cytosol * 1 * 1 / KMOLE
   with D = 28 1e-12*dimensionless metre^2 second^-1, r_n = 0.1 10^-6 metre, l_n = 0.66 10^-6 metre, r_D = 1 10^-6 metre, l_star = 27.9812 10^-6 metre, D28k_high_F = 73.011 0.001*dimensionless metre^-3 mole, lc = 5.6265 10^-6 metre
   GO:0030163
11. Ca_d: Ca_Cytosol [Cytosol] => (nothing)
   modifier: Ca_D_Cytosol [Cytosol]
   rate = 0.75 * D * (0.00166113 * Ca_Cytosol + -0.00166113 * Ca_D_Cytosol) * r_neck^2 * 1 / l * 1 / r_spine^3 * Cytosol * 1 * 1 / KMOLE
   with D = 223 1e-12*dimensionless metre^2 second^-1, r_neck = 0.1 10^-6 metre, l = 0.66 10^-6 metre, r_spine = 0.288 10^-6 metre
12. D28kB_high_deg: D28kB_high_D_Cytosol [Cytosol] => (nothing)
   modifier: D28kB_high_Cytosol [Cytosol]
   rate = (D * r_n^2 * (0.00166113 * D28kB_high_D_Cytosol + -0.00166113 * D28kB_high_Cytosol) * 1 / l_n * 1 / r_D^2 * 1 / l_star + D * (0.00166113 * D28kB_high_D_Cytosol + -D28kB_high_F) * 1 / l_star * 1 / lc) * Cytosol * 1 * 1 / KMOLE
   with D = 28 1e-12*dimensionless metre^2 second^-1, r_n = 0.1 10^-6 metre, l_n = 0.66 10^-6 metre, r_D = 1 10^-6 metre, l_star = 27.9812 10^-6 metre, D28kB_high_F = 6.98896 0.001*dimensionless metre^-3 mole, lc = 5.6265 10^-6 metre
   GO:0030163
13. CG_d: CG_Cytosol [Cytosol] => (nothing)
   modifier: CG_D_Cytosol [Cytosol]
   rate = 0.75 * D * (0.00166113 * CG_Cytosol + -0.00166113 * CG_D_Cytosol) * r_neck^2 * 1 / l * 1 / r_spine^3 * Cytosol * 1 * 1 / KMOLE
   with D = 15 1e-12*dimensionless metre^2 second^-1, r_neck = 0.1 10^-6 metre, l = 0.66 10^-6 metre, r_spine = 0.288 10^-6 metre
14. D28kB_d: D28kB_Cytosol [Cytosol] => (nothing)
   modifier: D28kB_D_Cytosol [Cytosol]
   rate = 0.75 * D * (0.00166113 * D28kB_Cytosol + -0.00166113 * D28kB_Cytosol) * r_neck^2 * 1 / l * 1 / r_spine^3 * Cytosol * 1 * 1 / KMOLE
   with D = 28 1e-12*dimensionless metre^2 second^-1, r_neck = 0.1 10^-6 metre, l = 0.66 10^-6 metre, r_spine = 0.288 10^-6 metre
   GO:0030163
15. reaction1: h_D_ERM [ERM] => (nothing)
   modifier: Ca_D_Cytosol [Cytosol]
   rate = (-(Kinh + -(0.00166113 * Ca_D_Cytosol + Kinh) * h_D_ERM) * Kon) * ERM
   with I = 0 dimensionless ampere metre^-2, Kinh = 0.2 0.001*dimensionless metre^-3 mole, Kon = 2.7 1e+15*dimensionless item metre mole^-1 second^-1
16. CGbinding: Ca_Cytosol [Cytosol] + CG_Cytosol [Cytosol] <=> CGB_Cytosol [Cytosol]
   rate = (Kf * 0.00166113 * Ca_Cytosol * 0.00166113 * CG_Cytosol + -Kr * 0.00166113 * CGB_Cytosol) * Cytosol * 1 * 1 / KMOLE
   with Kf = 430 1000*dimensionless metre^3 mole^-1 second^-1, Kr = 140 second^-1
   GO:0005509
17. CaD28k_med: D28k_Cytosol [Cytosol] + Ca_Cytosol [Cytosol] <=> D28kB_Cytosol [Cytosol]
   rate = (Kf * 0.00166113 * D28k_Cytosol * 0.00166113 * Ca_Cytosol + -Kr * 0.00166113 * D28kB_Cytosol) * Cytosol * 1 * 1 / KMOLE
   with Kf = 43.5 1000*dimensionless metre^3 mole^-1 second^-1, Kr = 35.8 second^-1
   GO:0005509
18. PABCa_deg: PABCa_D_Cytosol [Cytosol] => (nothing)
   modifier: PABCa_Cytosol [Cytosol]
   rate = (D * r_n^2 * (0.00166113 * PABCa_D_Cytosol + -0.00166113 * PABCa_Cytosol) * 1 / l_n * 1 / r_d^2 * 1 / l_star + D * (0.00166113 * PABCa_D_Cytosol + -PABCa_F) * 1 / l_star * 1 / lc) * Cytosol * 1 * 1 / KMOLE
   with D = 43 1e-12*dimensionless metre^2 second^-1, r_n = 0.1 10^-6 metre, l_n = 0.66 10^-6 metre, r_d = 1 10^-6 metre, l_star = 27.9812 10^-6 metre, PABCa_F = 16.3248 0.001*dimensionless metre^-3 mole, lc = 5.6265 10^-6 metre
   GO:0030163
19. IP3_d: IP3_Cytosol [Cytosol] => (nothing)
   modifier: IP3_D_Cytosol [Cytosol]
   rate = 0.75 * D * (0.00166113 * IP3_Cytosol + -0.00166113 * IP3_D_Cytosol) * r_neck^2 * 1 / l * 1 / r_spine^3 * Cytosol * 1 * 1 / KMOLE
   with D = 283 1e-12*dimensionless metre^2 second^-1, r_neck = 0.1 10^-6 metre, l = 0.66 10^-6 metre, r_spine = 0.288 10^-6 metre
20. D28k_high_d: D28k_high_Cytosol [Cytosol] => (nothing)
   modifier: D28k_high_D_Cytosol [Cytosol]
   rate = 0.75 * D * (0.00166113 * D28k_high_Cytosol + -0.00166113 * D28k_high_D_Cytosol) * r_neck^2 * 1 / l * 1 / r_spine^3 * Cytosol * 1 * 1 / KMOLE
   with D = 28 1e-12*dimensionless metre^2 second^-1, r_neck = 0.1 10^-6 metre, l = 0.66 10^-6 metre, r_spine = 0.288 10^-6 metre
   GO:0030163
21. reaction0: h_ERM [ERM] => (nothing)
   modifier: Ca_Cytosol [Cytosol]
   rate = (-(Kinh + -(0.00166113 * Ca_Cytosol + Kinh) * h_ERM) * Kon) * ERM
   with I = 0 dimensionless ampere metre^-2, Kinh = 0.2 0.001*dimensionless metre^-3 mole, Kon = 2.7 1e+15*dimensionless item metre mole^-1 second^-1
22. PABMg_d: PABMg_Cytosol [Cytosol] => (nothing)
   modifier: PABMg_D_Cytosol [Cytosol]
   rate = 0.75 * D * (0.00166113 * PABMg_Cytosol + -0.00166113 * PABMg_D_Cytosol) * r_neck^2 * 1 / l * 1 / r_spine^3 * Cytosol * 1 * 1 / KMOLE
   with D = 43 1e-12*dimensionless metre^2 second^-1, r_neck = 0.1 10^-6 metre, l = 0.66 10^-6 metre, r_spine = 0.288 10^-6 metre
   GO:0030163
23. CD28k_high: Ca_Cytosol [Cytosol] + D28k_high_Cytosol [Cytosol] <=> D28kB_high_Cytosol [Cytosol]
   rate = (Kf * 0.00166113 * Ca_Cytosol * 0.00166113 * D28k_high_Cytosol + -Kr * 0.00166113 * D28kB_high_Cytosol) * Cytosol * 1 * 1 / KMOLE
   with Kf = 5.5 1000*dimensionless metre^3 mole^-1 second^-1, Kr = 2.6 second^-1
   GO:0005509
24. D28kBDbinding: D28k_D_Cytosol [Cytosol] + Ca_D_Cytosol [Cytosol] <=> D28kB_D_Cytosol [Cytosol]
   rate = (Kf * 0.00166113 * D28k_D_Cytosol * 0.00166113 * Ca_D_Cytosol + -Kr * 0.00166113 * D28kB_D_Cytosol) * Cytosol * 1 * 1 / KMOLE
   with Kf = 43.5 1000*dimensionless metre^3 mole^-1 second^-1, Kr = 35.8 second^-1
   GO:0005509
25. PABCa_d: PABCa_Cytosol [Cytosol] => (nothing)
   modifier: PABCa_D_Cytosol [Cytosol]
   rate = 0.75 * D * (0.00166113 * PABCa_Cytosol + -0.00166113 * PABCa_D_Cytosol) * r_neck^2 * 1 / l * 1 / r_spine^3 * Cytosol * 1 * 1 / KMOLE
   with D = 43 1e-12*dimensionless metre^2 second^-1, r_neck = 0.1 10^-6 metre, l = 0.66 10^-6 metre, r_spine = 0.288 10^-6 metre
   GO:0030163
26. PA_d: PA_Cytosol [Cytosol] => (nothing)
   modifier: PA_D_Cytosol [Cytosol]
   rate = 0.75 * D * (0.00166113 * PA_Cytosol + -0.00166113 * PA_D_Cytosol) * r_neck^2 * 1 / l * 1 / r_spine^3 * Cytosol * 1 * 1 / KMOLE
   with D = 43 1e-12*dimensionless metre^2 second^-1, r_neck = 0.1 10^-6 metre, l = 0.66 10^-6 metre, r_spine = 0.288 10^-6 metre
   GO:0030163
27. CGB_deg: CGB_D_Cytosol [Cytosol] => (nothing)
   modifier: CGB_Cytosol [Cytosol] (lowers the rate)
   rate = (D * r_n^2 * (0.00166113 * CGB_D_Cytosol + -0.00166113 * CGB_Cytosol) * 1 / l_n * 1 / r_d^2 * 1 / l_star + D * (0.00166113 * CGB_D_Cytosol + -CGB_F) * 1 / l_star * 1 / lc) * Cytosol * 1 * 1 / KMOLE
   with D = 15 1e-12*dimensionless metre^2 second^-1, r_n = 0.1 10^-6 metre, l_n = 0.66 10^-6 metre, r_d = 1 10^-6 metre, l_star = 27.9812 10^-6 metre, CGB_F = 19.5243 0.001*dimensionless metre^-3 mole, lc = 5.6265 10^-6 metre
28. PA_Mg: PA_Cytosol [Cytosol] + Mg_Cytosol [Cytosol] <=> PABMg_Cytosol [Cytosol]
   rate = (Kf * 0.00166113 * PA_Cytosol * 0.00166113 * Mg_Cytosol + -Kr * 0.00166113 * PABMg_Cytosol) * Cytosol * 1 * 1 / KMOLE
   with Kf = 0.8 1000*dimensionless metre^3 mole^-1 second^-1, Kr = 25 second^-1
   GO:0000287
29. PA_deg: PA_D_Cytosol [Cytosol] => (nothing)
   modifier: PA_Cytosol [Cytosol]
   rate = (D * r_n^2 * (0.00166113 * PA_D_Cytosol + -0.00166113 * PA_Cytosol) * 1 / l_n * 1 / r_d^2 * 1 / l_star + D * (0.00166113 * PA_D_Cytosol + -PA_F) * 1 / l_star * 1 / lc) * Cytosol * 1 * 1 / KMOLE
   with D = 43 1e-12*dimensionless metre^2 second^-1, r_n = 0.1 10^-6 metre, l_n = 0.66 10^-6 metre, r_d = 1 10^-6 metre, l_star = 27.9812 10^-6 metre, PA_F = 3.20298 0.001*dimensionless metre^-3 mole, lc = 5.6265 10^-6 metre
   GO:0030163
30. IP3_degr: IP3_Cytosol [Cytosol] => (nothing)
   rate = Kdegr * (0.00166113 * IP3_Cytosol + -IP3_CytosolS) * Cytosol * 1 * 1 / KMOLE
   with Kdegr = 0.14 second^-1, IP3_CytosolS = 0.16 0.001*dimensionless metre^-3 mole
31. D28kB_high_d: D28kB_high_Cytosol [Cytosol] => (nothing)
   modifier: D28kB_high_D_Cytosol [Cytosol]
   rate = 0.75 * D * (0.00166113 * D28kB_high_Cytosol + -0.00166113 * D28kB_high_D_Cytosol) * r_neck^2 * 1 / l * 1 / r_spine^3 * Cytosol * 1 * 1 / KMOLE
   with D = 28 1e-12*dimensionless metre^2 second^-1, r_neck = 0.1 10^-6 metre, l = 0.66 10^-6 metre, r_spine = 0.288 10^-6 metre
   GO:0030163
32. D28k_d: D28k_Cytosol [Cytosol] => (nothing)
   modifier: D28k_D_Cytosol [Cytosol]
   rate = 0.75 * D * (0.00166113 * D28k_Cytosol + -0.00166113 * D28k_D_Cytosol) * r_neck^2 * 1 / l * 1 / r_spine^3 * Cytosol * 1 * 1 / KMOLE
   with D = 28 1e-12*dimensionless metre^2 second^-1, r_neck = 0.1 10^-6 metre, l = 0.66 10^-6 metre, r_spine = 0.288 10^-6 metre
   GO:0030163
33. CGB_d: CGB_Cytosol [Cytosol] => (nothing)
   modifier: CGB_D_Cytosol [Cytosol]
   rate = 0.75 * D * (0.00166113 * CGB_Cytosol + -0.00166113 * CGB_D_Cytosol) * r_neck^2 * 1 / l * 1 / r_spine^3 * Cytosol * 1 * 1 / KMOLE
   with D = 15 1e-12*dimensionless metre^2 second^-1, r_neck = 0.1 10^-6 metre, l = 0.66 10^-6 metre, r_spine = 0.288 10^-6 metre
34. CG_Dbinding: Ca_D_Cytosol [Cytosol] + CG_D_Cytosol [Cytosol] <=> CGB_D_Cytosol [Cytosol]
   rate = (Kf * 0.00166113 * Ca_D_Cytosol * 0.00166113 * CG_D_Cytosol + -Kr * 0.00166113 * CGB_D_Cytosol) * Cytosol * 1 * 1 / KMOLE
   with Kf = 430 1000*dimensionless metre^3 mole^-1 second^-1, Kr = 140 second^-1
   GO:0005509
35. IP3_degr1: IP3_D_Cytosol [Cytosol] => (nothing)
   rate = Kdegr * (0.00166113 * IP3_D_Cytosol + -IP3_CytosolD) * Cytosol * 1 * 1 / KMOLE
   with Kdegr = 0.14 second^-1, IP3_CytosolD = 0.16 0.001*dimensionless metre^-3 mole
36. Ca_deg: Ca_D_Cytosol [Cytosol] => (nothing)
   modifier: Ca_Cytosol [Cytosol]
   rate = (D * r_n^2 * (0.00166113 * Ca_D_Cytosol + -0.00166113 * Ca_Cytosol) * 1 / l_n * 1 / r_D^2 * 1 / l_star + D * (0.00166113 * Ca_D_Cytosol + -Ca_F) * 1 / l_star * 1 / lc) * Cytosol * 1 * 1 / KMOLE
   with D = 223 1e-12*dimensionless metre^2 second^-1, r_n = 0.1 10^-6 metre, l_n = 0.66 10^-6 metre, r_D = 1 10^-6 metre, l_star = 27.9812 10^-6 metre, Ca_F = 0.045 0.001*dimensionless metre^-3 mole, lc = 5.6265 10^-6 metre
37. pulses: (nothing) => IP3_Cytosol [Cytosol]
   rate = SVR * Js * pulses_ar * 1 / Rs * Cytosol * 1 * 1 / KMOLE
   with SVR = 3 10^-6 metre^-1, Js = 0 1e-09*dimensionless metre^-2 mole second^-1, Rs = 0.288 dimensionless
38. ER_leak_flux: Ca_Cytosol [Cytosol] <=> Ca_ER [ER]
   modifier: ERDensity_ERM [ERM]
   rate = (-ERDensity_ERM * vL * (1 + -0.00166113 * Ca_Cytosol * 1 / (0.00166113 * Ca_ER))) * ERM * 1 * 1 / KMOLE
   with I = 0 dimensionless ampere metre^-2, vL = 0.12396 1e-21*dimensionless item^-1 mole second^-1
   GO:0051924
39. SERCA_fluxD: Ca_D_Cytosol [Cytosol] <=> Ca_D_ER [ER]
   modifier: ERDensity_D_ERM [ERM] (raises the rate)
   rate = ERDensity_D_ERM * vP * 0.00166113 * Ca_D_Cytosol * 0.00166113 * Ca_D_Cytosol * 1 / (kP * kP + 0.00166113 * Ca_D_Cytosol * 0.00166113 * Ca_D_Cytosol) * ERM * 1 * 1 / KMOLE
   with I = 0 dimensionless ampere metre^-2, vP = 3.75 1e-21*dimensionless item^-1 mole second^-1, kP = 0.27
   GO:0051924
40. IP3R_fluxD: Ca_D_Cytosol [Cytosol] <=> Ca_D_ER [ER]
   modifiers: IP3_D_Cytosol [Cytosol], ERDensity_D_ERM [ERM], h_D_ERM [ERM]
   rate = (-ERDensity_D_ERM * Jmax2 * (1 + -0.00166113 * Ca_D_Cytosol * 1 / (0.00166113 * Ca_D_ER)) * (h_D_ERM * 0.00166113 * IP3_D_Cytosol * 0.00166113 * Ca_D_Cytosol * 1 / (0.00166113 * IP3_D_Cytosol + dI) * 1 / (0.00166113 * Ca_D_Cytosol + Kact))^3) * ERM * 1 * 1 / KMOLE
   with I = 0 dimensionless ampere metre^-2, Jmax2 = 21000 1e-57*dimensionless item^-4 metre^6 mole second^-1, dI = 20 0.001*dimensionless metre^-3 mole, Kact = 0.3 0.001*dimensionless metre^-3 mole
   GO:0051924
41. SERCA_flux: Ca_Cytosol [Cytosol] <=> Ca_ER [ER]
   modifier: ERDensity_ERM [ERM] (raises the rate)
   rate = ERDensity_ERM * vP * 0.00166113 * Ca_Cytosol * 0.00166113 * Ca_Cytosol * 1 / (kP * kP + 0.00166113 * Ca_Cytosol * 0.00166113 * Ca_Cytosol) * ERM * 1 * 1 / KMOLE
   with I = 0 dimensionless ampere metre^-2, vP = 3.75 1e-21*dimensionless item^-1 mole second^-1, kP = 0.27
   GO:0051924
42. flux0: Ca_Extracellular [Extracellular] <=> Ca_Cytosol [Cytosol]
   rate = flux0_ar * PM * 1 * 1 / KMOLE
   with I = 0 dimensionless ampere metre^-2
   GO:0051924
43. IP3R_flux: Ca_Cytosol [Cytosol] <=> Ca_ER [ER]
   modifiers: IP3_Cytosol [Cytosol], h_ERM [ERM], ERDensity_ERM [ERM]
   rate = (-ERDensity_ERM * Jmax2 * (1 + -0.00166113 * Ca_Cytosol * 1 / (0.00166113 * Ca_ER)) * (h_ERM * 0.00166113 * IP3_Cytosol * 0.00166113 * Ca_Cytosol * 1 / (0.00166113 * IP3_Cytosol + dI) * 1 / (0.00166113 * Ca_Cytosol + Kact))^3) * ERM * 1 * 1 / KMOLE
   with I = 0 dimensionless ampere metre^-2, Jmax2 = 21000 1e-57*dimensionless item^-4 metre^6 mole second^-1, dI = 20 0.001*dimensionless metre^-3 mole, Kact = 0.3 0.001*dimensionless metre^-3 mole
   GO:0051924
44. flux1: Ca_D_Extracellular [Extracellular] <=> Ca_D_Cytosol [Cytosol]
   rate = flux1_ar * PM * 1 * 1 / KMOLE
   with I = 0 dimensionless ampere metre^-2
   GO:0051924
45. ER_leak_fluxD: Ca_D_Cytosol [Cytosol] <=> Ca_D_ER [ER]
   modifier: ERDensity_D_ERM [ERM]
   rate = (-ERDensity_D_ERM * vL * (1 + -0.00166113 * Ca_D_Cytosol * 1 / (0.00166113 * Ca_D_ER))) * ERM * 1 * 1 / KMOLE
   with I = 0 dimensionless ampere metre^-2, vL = 0.12396 1e-21*dimensionless item^-1 mole second^-1
   GO:0051924

Rules and equations
- pulses_ar = {p0 * exp(-(time + -delta) * Ks) if time > delta; otherwise 0} + {p1 * exp(-(time + -(tau + delta)) * Ks) if time > tau + delta; otherwise 0} + {p2 * exp(-Ks * (time + -(2 * tau + delta))) if time > 2 * tau + delta; otherwise 0} + {p3 * exp(-Ks * (time + -(3 * tau + delta))) if time > 3 * tau + delta; otherwise 0} + {p4 * exp(-Ks * (time + -(4 * tau + delta))) if time > 4 * tau + delta; otherwise 0} + {p5 * exp(-Ks * (time + -(5 * tau + delta))) if time > 5 * tau + delta; otherwise 0} + {p6 * exp(-Ks * (time + -(6 * tau + delta))) if time > 6 * tau + delta; otherwise 0} + {p7 * exp(-Ks * (time + -(7 * tau + delta))) if time > 7 * tau + delta; otherwise 0} + {p8 * exp(-Ks * (time + -(8 * tau + delta))) if time > 8 * tau + delta; otherwise 0} + {p9 * exp(-Ks * (time + -(9 * tau + delta))) if time > 9 * tau + delta; otherwise 0} + {p10 * exp(-Ks * (time + -(10 * tau + delta))) if time > 10 * tau + delta; otherwise 0} + {p11 * exp(-Ks * (time + -(11 * tau + delta))) if time > 11 * tau + delta; otherwise 0}
- flux0_ar = {Jch * (0.00166113 * Ca_Extracellular + -0.00166113 * Ca_Cytosol) if time > t1 and time < t2; otherwise 0}
- flux1_ar = {JchD * (0.00166113 * Ca_D_Extracellular + -0.00166113 * Ca_D_Cytosol) if time > t1 and time < t2; otherwise 0}

Parameters
KMOLE = 0.00166113 1e-21*dimensionless item^-1 mole; pulses0 = 0; p0 = 1; delta = 0; tau = 0.012; Ks = 1.188; A1 = 1; B1 = 2; Jch = 13.25; t1 = 0.1; t2 = 0.105; JchD = 6.25
p1 = 1; p2 = 1; p3 = 1; p4 = 1; p5 = 1; p6 = 1; p7 = 1; p8 = 1; p9 = 1; p10 = 1; p11 = 1; p12 = 1
p13 = 1